A human signalling or metabolic network element (an asterisk marks a variant)

Definition
(T,DHT,E2,P4,FLUT,DHA,A4,F,E) -> AR* => KLK3

Steps
1. (T,DHT,E2,P4,FLUT,DHA,A4,F,E) (Testosterone, Dihydrotestosterone, Estradiol-17beta, Progesterone, Flutamide, Dehydroepiandrosterone, Androstenedione, Cortisol, Cortisone) activates AR*.
2. AR* induces expression of KLK3.

Variants
- 367v2 (AR*)  AR mutation

Metabolites
- Testosterone (C00535)
- Dihydrotestosterone (C03917)
- Estradiol-17beta (C00951)
- Progesterone (C00410)
- Flutamide (C07653)
- Dehydroepiandrosterone (C01227)
- Androstenedione (C00280)
- Cortisol (C00735)
- Cortisone (C00762)

Genes
- AR; androgen receptor (GeneID 367)
- KLK3; kallikrein related peptidase 3 (GeneID 354)

This network is Mutation-activated AR to androgen receptor signaling pathway.
KEGG network element N00085, Homo sapiens
Type: Variant

Network maps
- Prostate cancer (nt06272)
- Nuclear receptor signaling (cancer) (nt06227)

Pathways
- Prostate cancer (hsa05215)

Diseases
- Prostate cancer (H00024)

References
- Nelson WG et al. Prostate cancer. N Engl J Med 349:366-81 (2003) doi:10.1056/NEJMra021562
- Culig Z et al. Mutant androgen receptor detected in an advanced-stage prostatic carcinoma is activated by adrenal androgens and progesterone. Mol Endocrinol 7:1541-50 (1993) PMID:8145761
- Pienta KJ and Bradley D. Mechanisms underlying the development of androgen-independent prostate cancer. Clin Cancer Res 12:1665-71 (2006) doi:10.1158/1078-0432.CCR-06-0067
- Feldman BJ and Feldman D. The development of androgen-independent prostate cancer. Nat Rev Cancer 1:34-45 (2001) doi:10.1038/35094009
- Koivisto P et al. Androgen receptor gene and hormonal therapy failure of prostate cancer. Am J Pathol 152:1-9 (1998) PMID:9422516
